Regulon: HexR regulon
Organism: Psychromonas sp. CNPT3
Source: RegPrecise 3
Regulator type: Transcription factor
Regulation mode: repressor (activator)
Size: 11 genes in 8 operons
Method: comparative genomics reconstruction; positions are relative to the first gene's start codon
Biological process: Central carbohydrate metabolism
Effector: 2-keto-3-deoxy-6-phosphogluconate
Regulator family: RpiR
Regulator locus tag: PCNPT3_06623
Regulog: HexR - Psychromonadaceae/Aeromonadales

Regulated operons:
- PCNPT3_03061-pflB. Site: CTGTAATAAAATTACAT at -272 (score 5). Genes: PCNPT3_03061: flavodoxin; pflB (PCNPT3_03056): Pyruvate formate-lyase (EC 2.3.1.54).
- hexR-pykA. Site: TTGTAATTTATTTTCAT at -118 (score 4.6). Genes: hexR (PCNPT3_06623): Central carbohydrate metabolism transcription regulator HexR, RpiR family; pykA (PCNPT3_06618): Pyruvate kinase (EC 2.7.1.40).
- ackA-pta. Sites: CTGTAACTTTATTACGA at -266 (score 4.7); TTGTAATTTTATTACAA at -154 (score 5.5). Genes: ackA (PCNPT3_03031): Acetate kinase (EC 2.7.2.1); pta (PCNPT3_03026): Phosphate acetyltransferase (EC 2.3.1.8).
- ppc. Site: ATGTAATTTTATTACAT at -33 (score 5.1). Genes: ppc (PCNPT3_02710): Phosphoenolpyruvate carboxylase (EC 4.1.1.31).
- adhE. Site: TTGTAACTTACTTACAA at -160 (score 5). Genes: adhE (PCNPT3_03011): Alcohol dehydrogenase (EC 1.1.1.1).
- tpiA. Site: ATGTAATTTTATTACAT at -99 (score 5.1). Genes: tpiA (PCNPT3_08035): Triosephosphate isomerase (EC 5.3.1.1).
- gapA. Site: CTGTAATTAAATTACAT at -188 (score 5.2). Genes: gapA (PCNPT3_06598): NAD-dependent glyceraldehyde-3-phosphate dehydrogenase (EC 1.2.1.12).
- glk. Sites: ATGAAAATAAATTACAA at -179 (score 4.6); ACGTGGCTTTATTACAA at -73 (score 4.1). Genes: glk (PCNPT3_06628): Glucokinase (EC 2.7.1.2).
